Organism: Saccharomyces cerevisiae
Source: UbiBrowser, known E3 ligase substrates

Substrates (1):
- RDS2 (gluconeogenesis transcription factor RDS2): PMID 31604822

E3 family: RING
E3 ubiquitin ligase: PIB1 (phosphatidylinositol-3-phosphate-binding ubiquitin-protein ligase)
